Water Pollutants, Chemical
Oreochromis niloticus, Comparative Toxicogenomics Database, MeSH D014874

Water Pollutants, Chemical results in increased expression of mRNA:
- ESR1, ESR2A (PMID 32842613)

Water Pollutants, Chemical affects the expression of protein:
- FSHB, LHB (PMID 32842613)

Water Pollutants, Chemical results in increased expression of protein:
- AMH (PMID 32842613)

Effects on cell and tissue processes:
- Water Pollutants, Chemical affects estrogen metabolic process, in Serum (PMID 32842613)
- [Water Pollutants, Chemical affects estrogen metabolic process] which results in increased abundance of Estradiol, in Serum (PMID 32842613)
- Water Pollutants, Chemical affects spermatogenesis, in Testis, Spermatozoa (PMID 32842613)
- Water Pollutants, Chemical affects testosterone biosynthetic process, in Serum (PMID 32842613)
- [Water Pollutants, Chemical affects testosterone biosynthetic process] which results in increased abundance of Testosterone, in Serum (PMID 32842613)
- Water Pollutants, Chemical results in increased vacuole organization, in Seminiferous Epithelium (PMID 32842613)
